Pathway figure: Proteome features of the four major heart cell-types
Paper: Region- and Cell-type–Resolved Multiomic Atlas of the Heart. Fan Zhang, et al. Mol Cell Proteomics. 2025 May;24(5). PMC12139502, F2
Automatic matches of the figure's words to Homo sapiens gene names (unchecked): ACTA2, MYH1, MYH13, MYH6, MYH7, TNNC1, MCAM, ITGB4, ERG, PECAM1, CDH5, JAM2, CCR4, CTNNA2, CTNNB1, RHOA, CTNND1, ICAM1, NOS3, GATA2, NOS2, CLDN5, MYL12B, ASS1, ASL, OTC, ARG1, GJA1, RYR2, ATP2A2, VTN, ITGA8, TNXB, ITGA11, TNNT2, DAG1, HSPG2

Caption: Proteome features of the four major heart cell-types.A, the hierarchical clustering of the major heart cell-types and whole heart with euclidean distance. B, clustering heatmaps show the cell-type–enhanced proteins’ expression pattern in four major heart cell-types. The color bar indicates z-scored iBAQ. The top GOBP/KEGG terms enriched by each cluster are shown on the right. C–F, the protein expressed patterns of oxidative phosphorylation, leukocyte transendothelial migration in the proteome of CMs (C) and ECs (E). The heatmaps represent the expression patterns of critical proteins participate in the pathway. The color bar of heatmap indicates normalized z-scored iBAQ. The boxplots show cell-type–enhanced proteins in CMs (D) and ECs (F), including transcription factors and proteins functioned in cell-type. G, the protein expressed patterns of the arginine biosynthesis (ECs), ECM deposition (CFs), calcium signaling pathway, and cardiac muscle contraction (CMs) in the proteome of the major heart cell-types. The color bar indicates normalized z-scored iBAQ. Clustering heatmaps show protein families of CFs and CMs on the right
